Curated chemical-gene interactions, Comparative Toxicogenomics Database
Organism: organism not stated

The compound results in decreased phosphorylation of protein:
- AKT1, RPS6, RPS6KB1 (PMID 19584227)

The compound results in decreased activity of protein:
- MTOR, PIK3CA (PMID 19584227)

Compound: PI 540 (MeSH C544306)
